Data on one enzyme class from the literature (BRENDA)
Reaction: UDP-alpha-D-apiose + apigenin 7-O-beta-D-glucoside = UDP + apigenin 7-O-[beta-D-apiosyl-(1->2)-beta-D-glucoside]
Natural substrates and products in Petroselinum crispum: UDPapiose + 7-O-(beta-D-glucosyl)-apigenin -> ? (biosynthesis of apiin) [Ortmann 1972]
Substrates and products in Petroselinum crispum: overview: 7-O-beta-glucosides of a number of flavonoids and of 4-substituted phenols can act as acceptors, not: flavonol-3-glucoside, flavonol-7-glucoside, apigenin-8-C-glucoside, aglycones of flavonoids, glucose [Ortmann 1972]; UDPapiose + 7-O-(beta-D-glucosyl)-apigenin -> UDP + 7-O-beta-D-apiofuranosyl-1,2-beta-D-glucosyl-apigenin (specific for UDPapiose as glycosyl donor; product: i.e. apiin) [Ortmann 1972]; UDPapiose + biochanin A -> ? (i.e. 5,7-dihydroxy-4'-methoxyisoflavone-7-glucoside) [Ortmann 1972]
Activators (+) in Petroselinum crispum: dithioerythritol (stimulates enzyme activity up to 35%, optimum concentration: 6 mM) [Ortmann 1972]
Inhibitors (-) in Petroselinum crispum: apigenin-7-glucoside [Ortmann 1972]; apiin [Ortmann 1972]; Ca2+ [Ortmann 1972]; Chrysoeriol-7-glucoside [Ortmann 1972]; Co2+ [Ortmann 1972]; iodoacetamide (at 1 mM causes an inhibition of 55%, reversed by cysteine) [Ortmann 1972]; Mg2+ [Ortmann 1972]; Mn2+ [Ortmann 1972]; no effect: EDTA, NH4+, K+ [Ortmann 1972]; p-chloromercuribenzoate (at 1 mM inhibits the reaction completely) [Ortmann 1972]; UDP [Ortmann 1972]
KM in Petroselinum crispum: 0.066 mM for apigenin-7-glucoside [Ortmann 1972]
Localisation in Petroselinum crispum: soluble [Ortmann 1972]
Source tissue in Petroselinum crispum: cell suspension culture [Ortmann 1972]
Molecular weight in Petroselinum crispum: 50000 Da (gel filtration) [Ortmann 1972]
pH optimum in Petroselinum crispum: 7 (higher apiin yield in Tris-HCl than in phosphate buffer) [Ortmann 1972]
Temperature optimum in Petroselinum crispum: 30 °C (assay at) [Ortmann 1972]
pH stability in Petroselinum crispum: 6-8 (highest stability) [Ortmann 1972]
Stability in Petroselinum crispum: albumin, 0.1 mg, significant stabilization [Ortmann 1972]; solution of enzyme after hydroxylapatite chromatography in sodium phosphate buffer, pH 7.0, rapidly loses activity upon freezing [Ortmann 1972]
Storage in Petroselinum crispum: -20°C, Tris-HCl, dithiothreitol, protein concentration 0.5-1 mg/ml [Ortmann 1972]
Purification in Petroselinum crispum: purified 123fold by protamine sulfate and ammonium sulfate precipitation and chromatography on DEAE-cellulose, SephadexG-100 and hydroxylapatite [Ortmann 1972]

Enzyme: EC 2.4.2.25: flavone apiosyltransferase.
Class: Transferases > Glycosyltransferases > Pentosyltransferases
Synonyms: apiosyltransferase, uridine diphosphoapiose-flavone, UDPapiose:7-O-(beta-D-glucosyl)-flavone apiosyltransferase
KEGG pathways: Flavone and flavonol biosynthesis
MetaCyc pathways: apigenin glycosides biosynthesis
Protein in Petroselinum crispum: studied in [Ortmann 1972]

References:
[Ortmann 1972] Ortmann, R.; Sutter, A.; Grisebach, H. Purification and properties of udpapiose: 7-O-(beta-D-glucosyl)-flavone apiosyltransferase from cell suspension cultures of parsley (1972), Biochim. Biophys. Acta, 289, 293-302.